L-lysine biosynthesis via DAP pathway in Yersinia pseudotuberculosis serotype O:3 (strain YPIII)

Class: Amino-acid biosynthesis

Sub-pathway: (S)-tetrahydrodipicolinate from L-aspartate
Step 4 of 4: 4-hydroxy-tetrahydrodipicolinate reductase, gene dapB (YPK_3584), UniProt B1JKZ4, EC 1.17.1.8
  (S)-2,3,4,5-tetrahydrodipicolinate + NAD(+) + H2O = (2S,4S)-4-hydroxy-2,3,4,5-tetrahydrodipicolinate + NADH + H(+) [RHEA:35323]
  (S)-2,3,4,5-tetrahydrodipicolinate + NADP(+) + H2O = (2S,4S)-4-hydroxy-2,3,4,5-tetrahydrodipicolinate + NADPH + H(+) [RHEA:35331]
  Location: Cytoplasm
  Function: Catalyzes the conversion of 4-hydroxy-tetrahydrodipicolinate (HTPA) to tetrahydrodipicolinate.
  Evidence for the pathway: by sequence model

Sub-pathway: LL-2,6-diaminopimelate from (S)-tetrahydrodipicolinate (succinylase route)
Step 1 of 3: 2,3,4,5-tetrahydropyridine-2,6-dicarboxylate N-succinyltransferase, gene dapD (YPK_1063), UniProt B1JQF7, EC 2.3.1.117
  (S)-2,3,4,5-tetrahydrodipicolinate + succinyl-CoA + H2O = (S)-2-succinylamino-6-oxoheptanedioate + CoA [RHEA:17325]
  Location: Cytoplasm
  Evidence for the pathway: by sequence model
Step 3 of 3: Succinyl-diaminopimelate desuccinylase, gene dapE (YPK_1372), UniProt B1JSH5, EC 3.5.1.18
  N-succinyl-(2S,6S)-2,6-diaminopimelate + H2O = (2S,6S)-2,6-diaminopimelate + succinate [RHEA:22608]
  Cofactors: Zn(2+), Co(2+)
  Evidence for the pathway: by sequence model

Sub-pathway: DL-2,6-diaminopimelate from LL-2,6-diaminopimelate
Step 1 of 1: Diaminopimelate epimerase, gene dapF (YPK_4011), UniProt B1JPE1, EC 5.1.1.7
  (2S,6S)-2,6-diaminopimelate = meso-2,6-diaminopimelate [RHEA:15393]
  Location: Cytoplasm
  Evidence for the pathway: by sequence model
